D-lactate dehydrogenase

Organism: Saccharomyces cerevisiae S288C

Reactions catalysed:
D-Lactic acid + 2 ferricytochrome c => Pyruvic acid + 2 ferrocytochrome c + 2 Hydrogen Ion

Subunits:
D-lactate dehydrogenase 1 (DLD1, UniProt P32891), EC 1.1.2.4. Catalyzes the stereospecific oxidation of D-lactate to pyruvate.
D-lactate dehydrogenase 2 (DLD2, UniProt P46681), EC 1.1.2.4. In addition to its enzymatic role it could play an important role in the yeast cell morphology.
D-lactate dehydrogenase 3 (DLD3, UniProt P39976), EC 1.1.2.4